The Role of the Protein Tyrosine Phosphatase SHP2 in Cardiac Development and Disease.
The Role of the Protein Tyrosine Phosphatase SHP2 in Cardiac Development and Disease. Jessica Lauriol, et al. Semin Cell Dev Biol. ;0:73-81. PMC4339543, F2

Signaling pathways regulated by SHP2.SHP2 binds to receptors and adaptor proteins and facilitates positive signaling to multiple signaling pathways involved in important cellular pathways that control proliferation, migration, differentiation, growth, and survival. SHP2 dephosphorylates Src, FAK, and p190RhoGAP, leading to activation of RhoA/ROCK (left panel). SHP2 also dephosphorylates IRS-1 to mediate PI3K/AKT signaling pathway (middle panel). In addition, several mechanisms have been proposed for activation of the MAPK/ERK pathway, including dephosphorylation of the SPROUTY inhibitor and recruitment of GRB2/SOS activators (Right panel), but additional substrates are thought to be involved but have yet to be identified.

Text mining of the figure suggests these Homo sapiens genes: INSR, SRC, GAB1, RHOA, GRB2
